Ca(2+)(in) + Na(+)(out) = Ca(2+)(out) + Na(+)(in)
Rhea reaction RHEA:29255

Left side:
- Ca(2+) [calcium(2+)] (inside): CHEBI:29108; formula Ca, charge 2; SMILES [Ca+2]
- Na(+) [sodium(1+)] (outside): CHEBI:29101; formula Na, charge 1; SMILES [Na+]
Right side:
- Ca(2+) [calcium(2+)] (outside): CHEBI:29108; formula Ca, charge 2; SMILES [Ca+2]
- Na(+) [sodium(1+)] (inside): CHEBI:29101; formula Na, charge 1; SMILES [Na+]
Reaction SMILES (left to right): [Ca+2].[Na+]>>[Ca+2].[Na+]
Status: approved, transport across a membrane, chemically balanced.
Gene Ontology function: GO:0005432 calcium:sodium antiporter activity
Cross-references: Reactome R-HSA-2514867.2; Reactome R-HSA-8949703.2; Reactome R-HSA-9712190.2; Reactome R-HSA-9905964.1

Literature: PMID:16460277
